# Propantheline
KEGG drug group DG00035

Class:
Neuropsychiatric agent
DG01491  Muscarinic cholinergic receptor antagonist
Gastrointestinal agent
DG01975  Agents for peptic ulcer

Members:
C07506  Propantheline
D00481  Propantheline bromide (JP19/USP/INN)  <JP>

Comment:
ATC code: A03AB05
